EC 1.4.1.28: secondary-alkyl amine dehydrogenase [NAD(P)+] (BRENDA) (part 2 of 2)
Reaction: a secondary-alkyl amine + H2O + NAD(P)+ = a ketone + NH3 + NAD(P)H + H+

Mayol, O.; Bastard, K.; Beloti, L.; Frese, A.; Turkenburg, J.; Petit, J.; Mariage, A.; Debard, A.; Pellouin, V.; Perret, A.; de Berardinis, V.; Zaparucha, A.; Grogan, G.; Vergne-Vaxelaire, C. A family of native amine dehydrogenases for the asymmetric reductive amination of ketones (2019), Nat. Catal., 2, 324-333 .
Organisms: Cystobacter fuscus, Cystobacter fuscus DSM 2262, Microbacterium sp. MA1, Mycolicibacterium smegmatis
Protein: D187_009359 (S9Q235) [Cystobacter fuscus, Cystobacter fuscus DSM 2262]; C3UMY1 [Microbacterium sp. MA1]; A0A8B4R7U8 [Mycolicibacterium smegmatis]
Substrates and products: 2-cyclohexen-1-one + NH3 + NADH + H+ -> 2-cyclohexen-1-amine + H2O + NAD+ [Mycolicibacterium smegmatis, Cystobacter fuscus, Microbacterium sp. MA1, Cystobacter fuscus DSM 2262]; 2-methylcyclohexanone + NH3 + NADH + H+ -> 2-methylcyclohexylamine + H2O + NAD+ [Mycolicibacterium smegmatis, Cystobacter fuscus, Microbacterium sp. MA1, Cystobacter fuscus DSM 2262]; 3-buten-2-one + NH3 + NADH + H+ -> 3-buten-2-amine + H2O + NAD+ [Mycolicibacterium smegmatis]; 3-methylbutan-2-one + NH3 + NADH + H+ -> 3-methylbutan-2-amine + H2O + NAD+ [Mycolicibacterium smegmatis, Cystobacter fuscus, Microbacterium sp. MA1, Cystobacter fuscus DSM 2262]; 3-methylcyclohexanone + NH3 + NADH + H+ -> 3-methylcyclohexylamine + H2O + NAD+ [Mycolicibacterium smegmatis, Cystobacter fuscus, Microbacterium sp. MA1]; 4-methylcyclohexanone + NH3 + NADH + H+ -> 4-methylcyclohexylamine + H2O + NAD+ [Mycolicibacterium smegmatis, Cystobacter fuscus, Microbacterium sp. MA1]; cyclohexanone + methylamine + NADPH + H+ -> N-methylcyclohexanamine + H2O + NADP+ [Mycolicibacterium smegmatis, Cystobacter fuscus, Microbacterium sp. MA1]; cyclopentanone + NH3 + NADH + H+ -> cyclopentylamine + H2O + NAD+ [Mycolicibacterium smegmatis, Cystobacter fuscus, Microbacterium sp. MA1, Cystobacter fuscus DSM 2262]; also reacts with aldehydes such as 2-methylbutanal, isobutyraldehyde [Mycolicibacterium smegmatis, Cystobacter fuscus, Microbacterium sp. MA1, Cystobacter fuscus DSM 2262]
KM: 0.01 mM for NADPH (pH 9.5, 23°C) [Cystobacter fuscus]; 0.06 mM for NADPH (pH 9.5, 23°C) [Mycolicibacterium smegmatis]; 0.06 mM for NADH (pH 9.5, 23°C) [Cystobacter fuscus]; 0.29 mM for NADH (pH 9.5, 23°C) [Mycolicibacterium smegmatis]; 0.55 mM for cyclohexanone (pH 9.5, 23°C) [Mycolicibacterium smegmatis]; 2.32 mM for 2-methylcyclohexanone (pH 9.5, 23°C) [Mycolicibacterium smegmatis]; 2.5 mM for cyclohexanone (pH 9.5, 23°C) [Cystobacter fuscus]; 98.9 mM for NH3 (pH 9.5, 23°C) [Cystobacter fuscus]; 392 mM for NH3 (pH 9.5, 23°C) [Mycolicibacterium smegmatis]
kcat: 0.04 s-1 for NH3 (pH 9.5, 23°C) [Cystobacter fuscus]; 0.05 s-1 for NADPH (pH 9.5, 23°C) [Cystobacter fuscus]; 0.1 s-1 for NADH (pH 9.5, 23°C) [Cystobacter fuscus]; 0.28 s-1 for NADPH (pH 9.5, 23°C) [Mycolicibacterium smegmatis]; 0.3 s-1 for NH3 (pH 9.5, 23°C) [Mycolicibacterium smegmatis]; 0.58 s-1 for NADH (pH 9.5, 23°C) [Mycolicibacterium smegmatis]; 0.61 s-1 for 2-methylcyclohexanone (pH 9.5, 23°C) [Mycolicibacterium smegmatis]; 0.94 s-1 for cyclohexanone (pH 9.5, 23°C) [Mycolicibacterium smegmatis]; 13 s-1 for cyclohexanone (pH 9.5, 23°C) [Cystobacter fuscus]
kcat/KM: 0.0008 mM-1 s-1 for NH3 (pH 9.5, 23°C) [Mycolicibacterium smegmatis]; 0.261 mM-1 s-1 for 2-methylcyclohexanone (pH 9.5, 23°C) [Mycolicibacterium smegmatis]; 0.4 mM-1 s-1 for NH3 (pH 9.5, 23°C) [Cystobacter fuscus]; 1.723 mM-1 s-1 for cyclohexanone (pH 9.5, 23°C) [Mycolicibacterium smegmatis]; 1.995 mM-1 s-1 for NADH (pH 9.5, 23°C) [Mycolicibacterium smegmatis]; 4.893 mM-1 s-1 for NADPH (pH 9.5, 23°C) [Mycolicibacterium smegmatis]; 54.4 mM-1 s-1 for cyclohexanone (pH 9.5, 23°C) [Cystobacter fuscus]; 1704 mM-1 s-1 for NADH (pH 9.5, 23°C) [Cystobacter fuscus]; 4537 mM-1 s-1 for NADPH (pH 9.5, 23°C) [Cystobacter fuscus]
Specific activity: 2.3 µmol/min/mg (substrate 2-cyclohexen-1-one, cosubstrate NADH, pH 9.5, 23°C) [Mycolicibacterium smegmatis]; 2.3 µmol/min/mg (substrate cyclopentanone, cosubstrate NADH, pH 9.5, 23°C) [Mycolicibacterium smegmatis]; 2.7 µmol/min/mg (substrate 3-buten-2-one, cosubstrate NADH, pH 9.5, 23°C) [Mycolicibacterium smegmatis]; 3-8 µmol/min/mg (substrate 3-methylcyclohexanone, cosubstrate NADH, pH 9.5, 23°C) [Mycolicibacterium smegmatis]; 3.6 µmol/min/mg (substrate 2-cyclohexen-1-one, cosubstrate NADPH, pH 9.5, 23°C) [Cystobacter fuscus]; 4.3 µmol/min/mg (substrate 2-cyclohexen-1-one, cosubstrate NADH, pH 9.5, 23°C) [Cystobacter fuscus]; 5.6 µmol/min/mg (substrate cyclopentanone, cosubstrate NADPH, pH 9.5, 23°C) [Mycolicibacterium smegmatis]; 7.4 µmol/min/mg (substrate 2-cyclohexen-1-one, cosubstrate NADPH, pH 9.5, 23°C) [Mycolicibacterium smegmatis]; 7.9 µmol/min/mg (substrate 3-buten-2-one, cosubstrate NADPH, pH 9.5, 23°C) [Mycolicibacterium smegmatis]; 9.3 µmol/min/mg (substrate 4-methylcyclohexanone, cosubstrate NADH, pH 9.5, 23°C) [Mycolicibacterium smegmatis]; 14.9 µmol/min/mg (substrate cyclopentanone, cosubstrate NADH, pH 9.5, 23°C) [Microbacterium sp. MA1]; 18.6 µmol/min/mg (substrate 3-methylbutan-2-one, cosubstrate NADH, pH 9.5, 23°C) [Mycolicibacterium smegmatis]; 18.8 µmol/min/mg (substrate 4-methylcyclohexanone, cosubstrate NADH, pH 9.5, 23°C) [Cystobacter fuscus]; 19.6 µmol/min/mg (substrate 2-methylcyclohexanone, cosubstrate NADH, pH 9.5, 23°C) [Cystobacter fuscus]; 25.1 µmol/min/mg (substrate cyclohexanone, cosubstrate NADPH, pH 9.5, 23°C) [Mycolicibacterium smegmatis]; 25.5 µmol/min/mg (substrate 2-methylcyclohexanone, cosubstrate NADPH, pH 9.5, 23°C) [Cystobacter fuscus]; 33.8 µmol/min/mg (substrate 3-methylcyclohexanone, cosubstrate NADH, pH 9.5, 23°C) [Cystobacter fuscus]; 34.2 µmol/min/mg (substrate 2-cyclohexen-1-one, cosubstrate NADH, pH 9.5, 23°C) [Microbacterium sp. MA1]; 35 µmol/min/mg (substrate 4-methylcyclohexanone, cosubstrate NADPH, pH 9.5, 23°C) [Cystobacter fuscus]; 37.1 µmol/min/mg (substrate 2-cyclohexen-1-one, cosubstrate NADPH, pH 9.5, 23°C) [Microbacterium sp. MA1]; 37.3 µmol/min/mg (substrate 2-methylcyclohexanone, cosubstrate NADH, pH 9.5, 23°C) [Mycolicibacterium smegmatis]; 40.1 µmol/min/mg (substrate cyclopentanone, cosubstrate NADH, pH 9.5, 23°C) [Cystobacter fuscus]; 41.5 µmol/min/mg (substrate cyclopentanone, cosubstrate NADPH, pH 9.5, 23°C) [Cystobacter fuscus]; 54.4 µmol/min/mg (substrate 3-methylbutan-2-one, cosubstrate NADH, pH 9.5, 23°C) [Microbacterium sp. MA1]; 60.1 µmol/min/mg (substrate 4-methylcyclohexanone, cosubstrate NADH, pH 9.5, 23°C) [Microbacterium sp. MA1]; 60.2 µmol/min/mg (substrate cyclohexanone, cosubstrate NADPH, pH 9.5, 23°C) [Cystobacter fuscus]; 60.6 µmol/min/mg (substrate cyclopentanone, cosubstrate NADPH, pH 9.5, 23°C) [Microbacterium sp. MA1]; 63.6 µmol/min/mg (substrate 3-methylcyclohexanone, cosubstrate NADPH, pH 9.5, 23°C) [Cystobacter fuscus]; 85.2 µmol/min/mg (substrate 4-methylcyclohexanone, cosubstrate NADPH, pH 9.5, 23°C) [Mycolicibacterium smegmatis]; 109.6 µmol/min/mg (substrate 3-methylbutan-2-one, cosubstrate NADPH, pH 9.5, 23°C) [Cystobacter fuscus]; 120.6 µmol/min/mg (substrate 3-methylbutan-2-one, cosubstrate NADH, pH 9.5, 23°C) [Cystobacter fuscus]; 129 µmol/min/mg (substrate 3-methylbutan-2-one, cosubstrate NADPH, pH 9.5, 23°C) [Mycolicibacterium smegmatis]; 160.9 µmol/min/mg (substrate 3-methylcyclohexanone, cosubstrate NADPH, pH 9.5, 23°C) [Mycolicibacterium smegmatis]; 161 µmol/min/mg (substrate 3-methylcyclohexanone, cosubstrate NADH, pH 9.5, 23°C) [Microbacterium sp. MA1]; 170.1 µmol/min/mg (substrate 4-methylcyclohexanone, cosubstrate NADPH, pH 9.5, 23°C) [Microbacterium sp. MA1]; 175.2 µmol/min/mg (substrate 2-methylcyclohexanone, cosubstrate NADPH, pH 9.5, 23°C) [Mycolicibacterium smegmatis]; 196.2 µmol/min/mg (substrate cyclohexanone, cosubstrate NADH, pH 9.5, 23°C) [Mycolicibacterium smegmatis]; 206.5 µmol/min/mg (substrate 3-methylcyclohexanone, cosubstrate NADPH, pH 9.5, 23°C) [Microbacterium sp. MA1]
Specific activity: 233.2 µmol/min/mg (substrate cyclohexanone, cosubstrate NADH, pH 9.5, 23°C) [Cystobacter fuscus]; 245.6 µmol/min/mg (substrate 3-methylbutan-2-one, cosubstrate NADPH, pH 9.5, 23°C) [Microbacterium sp. MA1]; 252.6 µmol/min/mg (substrate 2-methylcyclohexanone, cosubstrate NADPH, pH 9.5, 23°C) [Microbacterium sp. MA1]; 337 µmol/min/mg (substrate 2-methylcyclohexanone, cosubstrate NADH, pH 9.5, 23°C) [Microbacterium sp. MA1]; 389 µmol/min/mg (substrate cyclohexanone, cosubstrate NADPH, pH 9.5, 23°C) [Microbacterium sp. MA1]; 614 µmol/min/mg (substrate cyclohexanone, cosubstrate NADH, pH 9.5, 23°C) [Microbacterium sp. MA1]
Names used: AMDH [Mycolicibacterium smegmatis, Cystobacter fuscus, Microbacterium sp. MA1]